Comparison of Nrf1 and sterol regulatory element-binding protein (SREBP) activation pathway
ER-Resident Transcription Factor Nrf1 Regulates Proteasome Expression and Beyond. Jun Hamazaki, et al. Int J Mol Sci. 2020 May;21(10):3683. PMC7279161, F4

Comparison of Nrf1 and sterol regulatory element-binding protein (SREBP) activation pathway. The SREBP precursor is inserted into the ER, and both the amino-terminal transcription factor domain and the carboxyl-terminal regulatory domain are located in the cytoplasmic compartment. When the cellular demand for sterols rises, the SREBP precursor protein travels to the Golgi apparatus and is processed by site-1 protease (S1P) and site-2 protease (S2P). Then, the transcription factor domain released from the membrane enters the nucleus and induces the transcription of target genes. In contrast, the transcription activation domain of Nrf1 is initially in the ER lumen, which is topologically distinct to SREBP and other ER-resident transcription. Inhibition of NGLY1 results in the accumulation of glycosylated, unprocessed Nrf1. Inhibition of DDI2 leads the generation of a deglycosylated but unprocessed DDI2 that enters the nucleus while inactive. Thus, Nrf1 needs the proper sequential treatment for its activation. The transcription activation domain is represented as pink square. TM: transmembrane, PS: processing site.

Automatic matches of the figure's words to Homo sapiens gene names (unchecked): NRF1, NGLY1, DDI2, MAF
